Type: protein
Organism: Homo sapiens

Curated causal relations that act on it:
- TFE3 (Transcription factor E3) increases the expression of [this protein] by transcriptional regulation (indirect).
  Evidence (PMID 24448649): Overexpression of TFE3 in ARPE-19 cells increased the mRNA abundance of 16 of the 17 genes tested, including those encoding several subunits of the v-ATPase (ATP6V0B1, ATP6V0D1, ATP6V0D2, and ATP6V1C1), lysosomal transmembrane proteins (CD63, CLCN7, CLCN3, LAMP1, and MCOLN1), and lysosomal hydrolases ([this protein], GBA, GLA, CTSA, CTSD, CTSF, CTSS, and HEXA) (Fig. 5A). Western blotting confirmed the increase in several lysosomal proteins including LAMP1, RagC (encoded by RRAGC), cathepsin D (encoded by CTSD), and ATP6V1C1 in TFE3-overexpressing cells (fig. S5A).

Regulated entity: GAA
Identifier: P10253
Protein name: Lysosomal alpha-glucosidase